Organism: Homo sapiens
EC: 3.5.1.26

## Reactions catalysed
Glycoprotein + Aspartylglycosamine => N-Acetyl-b-glucosaminylamine + L-Aspartic acid

## Function
Cleaves the GlcNAc-Asn bond which joins oligosaccharides to the peptide of asparagine-linked glycoproteins.

Enzyme or complex: N(4)-(beta-N-acetylglucosaminyl)-L-asparaginase (AGA, UniProt P20933)